MNXR187580: reaction in the MetaNetX namespace

Reaction: 12-ethyl-8-propylbacteriochlorophyllide d (MNXM1100531) + (2E,6E)-farnesyl diphosphate (MNXM1363833) = 12-ethyl-8-propylbacteriochlorophyll d (MNXM1100927) + diphosphate (MNXM11)
Not balanced or not checked.
Compounds:
- 12-ethyl-8-propylbacteriochlorophyllide d (MNXM1100531; seedM:cpd32578)
- (2E,6E)-farnesyl diphosphate (MNXM1363833; chebi:175763), C15H25O7P2, charge -3, SMILES CC(C)=CCC/C(C)=C/CC/C(C)=C/COP(=O)([O-])OP(=O)([O-])[O-]
- 12-ethyl-8-propylbacteriochlorophyll d (MNXM1100927; seedM:cpd35772)
- diphosphate (MNXM11; chebi:33019), HO7P2, charge -3, SMILES [H]OP(=O)([O-])OP(=O)([O-])[O-]

The same reaction in each source database:
- ModelSEED rxn47681: Farnesyldiphosphate + 12-ethyl-8-propylbacteriochlorophyllide d = PPi + 12-ethyl-8-propylbacteriochlorophyll d
